Organism: Mycosarcoma maydis (Corn smut fungus) (Ustilago maydis)

Sub-pathway: fumarate from succinate (eukaryal route)
Step 1 of 1: Succinate dehydrogenase [ubiquinone] iron-sulfur subunit, mitochondrial, gene SDH2, UniProt P32420, EC 1.3.5.1
  a quinone + succinate = fumarate + a quinol [RHEA:40523]
  Cofactors: [2Fe-2S] cluster, [3Fe-4S] cluster, [4Fe-4S] cluster
  Location: Mitochondrion inner membrane; Peripheral membrane protein; Matrix side
  Function: Iron-sulfur protein (IP) subunit of succinate dehydrogenase (SDH) that is involved in complex II of the mitochondrial electron transport chain and is responsible for transferring electrons from succinate to ubiquinone (coenzyme Q).

Pathway: tricarboxylic acid cycle (carbohydrate metabolism) in Mycosarcoma maydis (Corn smut fungus) (Ustilago maydis).
